MNXR114991: methylenetetrahydromethanopterin dehydrogenase

Reaction: 5,10-methylenetetrahydromethanopterin (MNXM1103747) + an oxidized factor 420 (MNXM737667) = a reduced factor 420 (MNXM5291) + 5,10-methenyl-5,6,7,8-tetrahydromethanopterin (MNXM740011)
Not balanced or not checked.
EC numbers: 1.5.98.1 (methylenetetrahydromethanopterin dehydrogenase); 1.5.99.9 (Transferred entry: 1.5.98.1)

The same reaction in each source database:
- MetaCyc 1.5.99.9-RXN: 5,10-methylene-tetrahydromethanopterin + an oxidized factor 420 + H+ <=> 5,10-methenyltetrahydromethanopterin + a reduced factor 420
- ModelSEED rxn17255 (methylenetetrahydromethanopterin dehydrogenase; 1.5.99.9-RXN.c; 5,10-methylenetetrahydromethanopterin dehydrogenase; 5,10-methylenetetrahydromethanopterin:coenzyme-F420 oxidoreductase; N5,N10-methylenetetrahydromethanopterin dehydrogenase): 2 H+ + 5,10-Methylenetetrahydromethanopterin + Oxidized-Factor-F420 = 5,10-Methenyltetrahydromethanopterin + Reduced-Factor-F420
